MNXR196892: reaction in the MetaNetX namespace

Reaction: FQD = fumiquinazoline C
Mass and charge balanced.
Compounds:
- FQD (MNXM1368283; seedM:cpd34872), C24H21N5O4, charge 0, SMILES C[C@@H]1C(=O)N2C3=CC=CC=C3[C@@]3(O)C[C@@H]4C(=O)N[C@](C)(C5=NC6=CC=CC=C6C(=O)N54)N1[C@@H]23
- fumiquinazoline C (MNXM53992; chebi:64551), C24H21N5O4, charge 0, SMILES C[C@@H]1N[C@H]2N(C1=O)C1=CC=CC=C1[C@@]21C[C@@H]2C(=O)N[C@@](C)(O1)C1=NC3=CC=CC=C3C(=O)N12

The same reaction in each source database:
- ModelSEED rxn43852: fumiquinazoline C = FQD
